HNF1A: innate immunity interactions
Curated in InnateDB. Organism: Homo sapiens.

STAT6 physically associates with HNF1A gene (physical association; HNF1A DNA). chromatin immunoprecipitation assay, CD4-positive, alpha-beta T cell, peripheral blood mononuclear cell, PMID 20980261